# S1a-S2a:*-S1a:C1b-C1b
KEGG reaction class RC02313 (atom-type changes at the reaction centre, the different atoms and the matched atoms)

Substrate-product pairs:
  Glutathione / S-Sulfanylglutathione
  [Protein]-L-cysteine / [Protein]-S-sulfanyl-L-cysteine
  [Enzyme]-cysteine / [Enzyme]-S-sulfanylcysteine

Reactions:
  [Enzyme]-cysteine + L-Cysteine <=> [Enzyme]-S-sulfanylcysteine + L-Alanine (R07460)
  S-Sulfanylglutathione + Oxygen + H2O <=> Glutathione + Sulfite (R08678)
  tRNA uridine + [Enzyme]-S-sulfanylcysteine + ATP <=> tRNA containing 2-thiouridine + [Enzyme]-cysteine + AMP + Diphosphate (R08700)
  [Protein]-S-sulfanyl-L-cysteine + Sulfoacetaldehyde + 4 Reduced ferredoxin + 4 H+ <=> [Protein]-L-cysteine + Coenzyme M + 4 Oxidized ferredoxin (R09153)
  L-Cysteine + [Protein]-L-cysteine <=> L-Alanine + [Protein]-S-sulfanyl-L-cysteine (R11528)
  [Enzyme]-S-sulfanylcysteine + [Protein]-L-cysteine <=> [Enzyme]-cysteine + [Protein]-S-sulfanyl-L-cysteine (R11529)
  Hydrogen sulfide + Glutathione + Quinone <=> S-Sulfanylglutathione + Hydroquinone (R11929)
  [Protein]-S-sulfanyl-L-cysteine + 2 Protein N6-(lipoyl)lysine + 3 H2O <=> [Protein]-L-cysteine + 2 [Protein]-N6-[(R)-dihydrolipoyl]-L-lysine + Sulfite (R13542)

Pathways:
  Thiamine metabolism (rn00730)
  Metabolic pathways (rn01100)

Orthologs:
  tRNA-uridine 2-sulfurtransferase [EC:2.8.1.13] (K00566)
  cysteine desulfurase [EC:2.8.1.7] (K04487)
  cysteine desulfurase / selenocysteine lyase [EC:2.8.1.7 4.4.1.16] (K11717)
  sulfur dioxygenase [EC:1.13.11.18] (K17725)
  eukaryotic sulfide quinone oxidoreductase [EC:1.8.5.8] (K22470)
  sulfoacetaldehyde sulfurtransferase [EC:2.8.1.17] (K28715)
